SynGO synapse annotation of Slc4a8
Organism: Mus musculus
Type: Gene Ontology causal activity model
Rationale: Figure 2b-h: hippocampal immunostaining showed partial co-localization of endogenous Slc4a8 with presynaptic proteins synaptophysin (SYP), vGlut1 and vGlut2. Overlap with GAD67 as a marker of GABAergic presynapses was marginal. No co-localization was observed for postsynaptic marker PSD95 (DLG4) and dendritic marker MAP2. Figure 2i: in biochemical fractions from mouse brain lysate, Slc4a8 was detected in synaptosomes and synaptic membrane fractions but not in PSD. Staining was absent in Slc4a8-knockout control mice. Figure 2j-l: "Immunogold labeling of freeze-fractured WT and KO synaptosome preparations proved that the Slc4a8 signal was specific (Fig. 2J,K) and that Slc4a8 and Syntaxin-a well established presynaptic protein (Okada et al., 1995)-localized to the same compartment in WT preparations (Fig. 2L)". Based on the known transmembrane topology of this protein, "integral component of ... membrane" term was selected. Authors discussed on non-synaptic localization: "Slc4a8 was detected in protein lysates of mixed neuron/glia cell cultures, but not of cultured glia cells (Fig. 1E). Accordingly, no overlap of Slc4a8 was noted with the astrocyte marker GFAP or the oligodendrocyte marker CNPase in immunostainings of brain sections (data not shown). The somata of Slc4a8-stained neurons were labeled variably, some displaying a clear plasma membrane-bound signal and some a more intracellular vesicular staining (see also close-up from pyramidal cell layer, Fig. 2H). Slc4a8 did not colocalize with the dendritic marker MAP2 (Fig. 2F). Costaining with the axonal marker NF68 revealed that Slc4a8 localized to axons rather than dendrites (data not shown).". Experimental description: M&M: "For immunohistochemistry, brains of 6- to 8-week-old wild-type (WT) and KO mice were ..." antibody: polyclonal rabbit Slc4a8 antibody (Leviel et al., 2010). PMID:20389022 Figure 1: validation of the Slc4a8 antibody using westernblot of wildtype and knockout mouse brains.

Annotated activities:
1. activity of Slc4a8 [cell fractionation, cell-based assay, confocal microscopy, electron microscopy, immunodetection assay, qualitative western immunoblotting: PMID 21593314]
   occurs in: presynaptic membrane (part of glutamatergic synapse (part of hippocampal formation)) [PMID 21593314]

Gene products: Slc4a8